MNXR158520: HMR 2376

Reaction: (2E,8Z,11Z,14Z)-eicosatetraenoyl-CoA + H2O = 3(S)-Hydroxy-Dihomo-Gama-Linolenoyl Coenzyme A
Mass and charge balanced.
Compounds:
- (2E,8Z,11Z,14Z)-eicosatetraenoyl-CoA (MNXM165187; chebi:76412), C41H62N7O17P3S, charge -4, SMILES CCCCC/C=C\C/C=C\C/C=C\CCCC/C=C/C(=O)SCCNC(=O)CCNC(=O)[C@H](O)C(C)(C)COP(=O)([O-])OP(=O)([O-])OC[C@H]1O[C@@H](N2C=NC3=C2N=CN=C3N)[C@H](O)[C@@H]1OP(=O)([O-])[O-]
- H2O (WATER; mnx:WATER), H2O, charge 0, SMILES [H]O[H]
- 3(S)-Hydroxy-Dihomo-Gama-Linolenoyl Coenzyme A (MNXM744489; biggM:CE4791), C41H64N7O18P3S, charge -4, SMILES CCCCC/C=C\CC=CC/C=C\CCCCC(O)CC(=O)SCCNC(=O)CCNC(=O)C(O)C(C)(C)COP(=O)([O-])OP(=O)([O-])OCC1O[C@H](N2C=NC3=C2N=CN=C3N)C(O)C1OP(=O)([O-])[O-]

The same reaction in each source database:
- BiGG HMR_2376 (HMR 2376): H2O H2O + Trans-2-cis,cis,cis-8,11,14-eicosatetraenoyl-CoA = 3(S)-Hydroxy-Dihomo-Gama-Linolenoyl Coenzyme A
- BiGG HMR_3449 (Enoyl Coenzyme A Hydratase): 3(S)-Hydroxy-Dihomo-Gama-Linolenoyl Coenzyme A = H2O H2O + Trans-2-cis,cis,cis-8,11,14-eicosatetraenoyl-CoA
- BiGG RE2986X (Enoyl Coenzyme A Hydratase): 3(S)-Hydroxy-Dihomo-Gama-Linolenoyl Coenzyme A = H2O H2O + Trans-2-cis,cis,cis-8,11,14-eicosatetraenoyl-CoA
